Drug: Tilidine hydrochloride (USAN)
KEGG drug D06147
Also called: Valoron (TN)

Properties:
- Formula: C17H23NO2. HCl
- Exact mass: 309.1496
- Mol weight: 309.83

Efficacy:
- Analgesic, Opioid receptor agonist

Targets:
- OPRM1

Pathways of the targets:
- Neuroactive ligand-receptor interaction (hsa04080)

Class:
- Neuropsychiatric agent
- DG01564  Opioid receptor agonist
- DG01563  mu-Opioid receptor agonist
- Analgesic
- DG01984  Opioid analgesics

Classification:
- Anatomical Therapeutic Chemical (ATC) classification > N NERVOUS SYSTEM > N02 ANALGESICS > N02A OPIOIDS > N02AX Other opioids > N02AX01 Tilidine
- Drug groups > Neuropsychiatric agent > DG01564  Opioid receptor agonist > DG01563  mu-Opioid receptor agonist > DG00823  Tilidine
- Drug groups > Analgesic > DG01984  Opioid analgesics > DG00823  Tilidine
- Target-based classification of drugs > G Protein-coupled receptors > Rhodopsin family > Opioid > OPRM1

Comment:
- ATC code: N02AX01
- Chemical structure group: DG00823

Cross-references:
- CAS: 27107-79-5
- PubChem: 47207805
- LigandBox: D06147
- J-GLOBAL: J410.859K
